# Maltase-glucoamylase, intestinal (Glucosidase 2 subunit alpha, ROT2, UniProt P38138)

Organism: Saccharomyces cerevisiae S288C
EC: 3.2.1.84

## Function
Catalytic subunit of glucosidase 2, which cleaves sequentially the 2 innermost alpha-1,3-linked glucose residues from the Glc(2)Man(9)GlcNAc(2) oligosaccharide precursor of immature glycoproteins.

## Reactions catalysed
4 α-D-Glucose => Glycogen
Dextrin => 3 α-D-Glucose
D-Maltose => 2 α-D-Glucose